# foretinib
Type: synthetic organic

Targets:
fms related receptor tyrosine kinase 1 [FLT1] (inhibitor, inhibition; pIC50 9.1; human; PMID 23098265)
fms related receptor tyrosine kinase 4 [FLT4] (inhibitor, inhibition; pIC50 8.6; human; PMID 23098265)
kinase insert domain receptor [KDR] (inhibitor, inhibition; pIC50 8.2-9.1; human; PMID 23098265)
MET proto-oncogene, receptor tyrosine kinase [MET] (inhibitor, inhibition; pIC50 9.3-9.4; human; PMID 23098265, 23644189)
MET proto-oncogene, receptor tyrosine kinase [MET] (inhibitor, inhibition; pKd 8.9; human; PMID 22037378)